HM13-AS1 (Homo sapiens): relations recorded in Comparative Toxicogenomics Database

HM13-AS1 is affected by aristolochic acid A [PMID 33212167]; bisphenol A [PMID 31601247]; fulvestrant [PMID 31601247]; propofol [PMID 35238236].